Organism: Escherichia coli K-12 MG1655
Source: RegulonDB 14.5
Location: 2323447-2327293, forward strand
Promoter sequences: the transcription start is the capital letter

Genes in order:
1. atoD (b2221): acetyl-CoA:acetoacetyl-CoA transferase subunit α
2. atoA (b2222): acetyl-CoA:acetoacetyl-CoA transferase subunit β
3. atoE (b2223): short chain fatty acid transporter
4. atoB (b2224): acetyl-CoA acetyltransferase

Transcription units:
- atoD, atoA, atoE, atoB, from promoter atoDp (sigma54), start -35 from atoD, sequence attagttaaataactaaatccaataatctcattctggcactccccttgctattgcctgacTgtacccacaacggtgtatgc; activated by AtoC-P, IHF. Unrated evidence, PMID 2883171, 3025185, 32153530, 17475408, 16564134.

Operon: atoDAEB
